pmela (ZFIN:ZDB-GENE-030131-9818)
Organism: Danio rerio
Type: Gene Ontology causal activity model

Annotated activities:
- pmela acts causally upstream of or within melanosome organization [PMID 25690007]
- pmela acts causally upstream of or within eye pigmentation [PMID 16024012]
- pmela acts causally upstream of or within melanocyte differentiation [PMID 30061422]
- pmela acts causally upstream of or within amyloid fibril formation [PMID 21148556]
- pmela acts causally upstream of or within developmental pigmentation [PMID 16024012]